Relations of Homo sapiens ZFTRAF1 in Comparative Toxicogenomics Database, through Pathway Commons
Pathway Commons computed the links between genes from records about chemicals. Many just mean that two genes share a chemical or a treatment in the cited papers.

ZFTRAF1 has its expression controlled by INS [PMID 28628672].
ZFTRAF1 is affected by 3-isobutyl-1-methyl-7H-xanthine [PMID 28628672]; Arsenic [PMID 25304211]; Resveratrol [PMID 23557933]; all-trans-retinoic acid [PMID 23724009]; aristolochic acid A [PMID 33212167]; benzo[a]pyrene [PMID 27901495]; bis(2-ethylhexyl) phthalate [PMID 31163220]; bisphenol A [PMID 28628672, 33376534]; cadmium atom [PMID 24376830]; copper(II) sulfate [PMID 19549813]; dexamethasone [PMID 28628672]; ethyl methanesulfonate [PMID 23649840]; fulvestrant [PMID 31601247]; indometacin [PMID 28628672]; menadione [PMID 20044591]; methyl methanesulfonate [PMID 23649840, 26011545]; nickel atom [PMID 23195993, 25583101]; ozone [PMID 35430440]; paracetamol [PMID 22230336]; selenomethionine [PMID 17222674]; testosterone enanthate [PMID 17440010]; valproic acid [PMID 29154799].